Organism: Salmonella agona (strain SL483)

Member: TDP-N-acetylfucosamine:lipid II N-acetylfucosaminyltransferase, gene wecF (SeAg_B4153), UniProt B5EZ52, EC 2.4.1.325
  beta-D-ManNAcA-(1->4)-alpha-D-GlcNAc-di-trans,octa-cis-undecaprenyl diphosphate + dTDP-4-acetamido-4,6-dideoxy-alpha-D-galactose = alpha-D-FucNAc4-(1->4)-beta-D-ManNAcA-(1->4)-D-GlcNAc-undecaprenyl diphosphate + dTDP + H(+) [RHEA:28759]
  Location: Cell inner membrane; Peripheral membrane protein
  Evidence for the pathway: by sequence model
Member: UDP-N-acetyl-D-mannosaminuronic acid transferase, gene wecG (SeAg_B4155), UniProt B5EZ54, EC 2.4.1.180
  UDP-N-acetyl-alpha-D-mannosaminouronate + N-acetyl-alpha-D-glucosaminyl-di-trans,octa-cis-undecaprenyl diphosphate = beta-D-ManNAcA-(1->4)-alpha-D-GlcNAc-di-trans,octa-cis-undecaprenyl diphosphate + UDP + H(+) [RHEA:28366]
  Function: Catalyzes the synthesis of Und-PP-GlcNAc-ManNAcA (Lipid II), the second lipid-linked intermediate involved in enterobacterial common antigen (ECA) synthesis.
  Evidence for the pathway: by sequence model
Member: Probable ECA polymerase, gene wzyE (SeAg_B4154), UniProt B5EZ53
  Location: Cell inner membrane; Multi-pass membrane protein
  Function: Probably involved in the polymerization of enterobacterial common antigen (ECA) trisaccharide repeat units.
  Evidence for the pathway: by sequence model

Pathway: enterobacterial common antigen biosynthesis (bacterial outer membrane biogenesis) in Salmonella agona (strain SL483).
